CFP: pathway-derived functional interactions
Reactome functional interaction network. Organism: Homo sapiens.

- CFP is acted on by [catalysis] B3GLCT, POFUT2.
- CFP is functionally linked, without direction, to [same complex, shared input] C5, C6.
- CFP is functionally linked, without direction, to [shared input] C7.